ripk2 (ZFIN:ZDB-GENE-030902-3)
Organism: Danio rerio
Type: Gene Ontology causal activity model

Annotated activities:
- ripk2 has CARD domain binding [sequence similarity: PMID 26079944]
- ripk2 acts causally upstream of or within defense response to virus [direct assay: PMID 27235368]
- ripk2 acts causally upstream of or within defense response to bacterium [direct assay: PMID 27235368]
- ripk2 acts causally upstream of or within regulation of DNA-templated transcription [genetic interaction: PMID 27235368]
- ripk2 acts causally upstream of or within innate immune response [mutant phenotype: PMID 29659823]